Dnr - Ralstonia
Ralstonia, RegPrecise 3

Biological process: Denitrification
Effector: Nitric oxide
Regulator family: CRP
Regulator type: Transcription factor
Regulation mode: activator
Genomes: Cupriavidus taiwanensis (9 genes); Ralstonia eutropha JMP134 (10 genes); Ralstonia metallidurans CH34 (11 genes); Ralstonia solanacearum GMI1000 (7 genes); Ralstonia eutropha H16 (15 genes); Ralstonia pickettii 12J (6 genes)
Most common sites: GTGTGACGAAAGTCAATT, GTTTGATGACAGTCAATC, CGTTGACAACAGTCAACC, CGTTGACTCGTGTCAATC, ACATGACTTATGTCAAGC, GTTTGCGCTGTGTCAAAG

Regulated gene orthologs, most conserved first:
- nosZ (nitrous oxide reductase): 3 of 6 genomes (Rmet_4917, RSp1368, PHG252)
- nosR (putative transmembrane regulatory protein nosR): 3 of 6 genomes (Rmet_4916, RSp1369, PHG251)
- nosD (putative copper binding periplasmic protein): 3 of 6 genomes (Rmet_4915, RSp1370, PHG250)
- nosF (putative copper ATP-binding ABC transporter): 3 of 6 genomes (Rmet_4914, RSp1371, PHG249)
- nosY (putative NosY transmembrane protein): 3 of 6 genomes (Rmet_4913, RSp1372, PHG248)
- nosL (NosL family protein): 3 of 6 genomes (Rmet_4912, RSp1373, PHG247)
- nirS (Nitrite reductase NirS (Cytochrome cd1)): 2 of 6 genomes (RALTA_B2049, H16_B2277)
- nirC (cytochrome c, nitrite reductase associated (NirC)): 2 of 6 genomes (RALTA_B2050, H16_B2278)
- nirF (heme d1 biosynthesis protein (NirF)): 2 of 6 genomes (RALTA_B2051, H16_B2279)
- nirD (heme d1 biosynthesis protein (NirD)): 2 of 6 genomes (RALTA_B2052, H16_B2280)
- nirG (heme d1 biosynthesis protein (NirG)): 2 of 6 genomes (RALTA_B2053, H16_B2281)
- nirH (heme d1 biosynthesis protein (NirH)): 2 of 6 genomes (RALTA_B2054, H16_B2282)
- nirJ (heme d1 biosynthesis protein (NirJ)): 2 of 6 genomes (RALTA_B2055, H16_B2283)
- nirN (C-type cytochrome (NirN)): 2 of 6 genomes (RALTA_B2056, H16_B2284)
- nirE (Uroporphyrin-III C-methyltransferase): 2 of 6 genomes (RALTA_B2057, H16_B2285)
- RSp1503 (Copper-containing nitrite reductase (NirK)): 1 of 6 genomes (RS03038)
